MNXR102274: Cytochrome P450 2C19

Reaction: 5'-hydroxyomeprazole (MNXM10267) + NADP(+) (MNXM5) + H2O (WATER) = H(+) (MNXM1) + 5-methoxy-2-{[(4-methoxy-3,5-dimethylpyridin-2-yl)methyl]sulfinyl}-1H-benzimidazole (MNXM729415) + O2 (MNXM735438) + NADPH (MNXM738702)
Mass and charge balanced.
Compounds:
- 5'-hydroxyomeprazole (MNXM10267; chebi:63840), C17H19N3O4S, charge 0, SMILES COC1=CC2=C(C=C1)NC(S(=O)CC1=NC=C(CO)C(OC)=C1C)=N2
- NADP(+) (MNXM5; chebi:58349), C21H25N7O17P3, charge -3, SMILES NC(=O)C1=CC=C[N+]([C@@H]2O[C@H](COP(=O)([O-])OP(=O)([O-])OC[C@H]3O[C@@H](N4C=NC5=C4N=CN=C5N)[C@H](OP(=O)([O-])[O-])[C@@H]3O)[C@@H](O)[C@H]2O)=C1
- H2O (WATER; mnx:WATER), H2O, charge 0, SMILES [H]O[H]
- H(+) (MNXM1; mnx:PROTON), H, charge 1, SMILES [H+]
- 5-methoxy-2-{[(4-methoxy-3,5-dimethylpyridin-2-yl)methyl]sulfinyl}-1H-benzimidazole (MNXM729415; chebi:77260), C17H19N3O3S, charge 0, SMILES COC1=CC2=C(C=C1)NC(S(=O)CC1=NC=C(C)C(OC)=C1C)=N2
- O2 (MNXM735438; chebi:15379), O2, charge 0, SMILES O=O
- NADPH (MNXM738702; chebi:57783), C21H26N7O17P3, charge -4, SMILES NC(=O)C1=CN([C@@H]2O[C@H](COP(=O)([O-])OP(=O)([O-])OC[C@H]3O[C@@H](N4C=NC5=C4N=CN=C5N)[C@H](OP(=O)([O-])[O-])[C@@H]3O)[C@@H](O)[C@H]2O)C=CC1

The same reaction in each source database:
- BiGG P4502C19 (Cytochrome P450 2C19): H2O H2O + Nicotinamide adenine dinucleotide phosphate + 5homeprazole c = H+ + Nicotinamide adenine dinucleotide phosphate - reduced + O2 O2 + Omeprazole c
- VMH P4502C19: O2 + h + Nicotinamide adenine dinucleotide phosphate - reduced + omeprazole => Water + Nicotinamide adenine dinucleotide phosphate + 5 hydroxy omeprazole
